Reaction: Phosphatidylethanolamine(16:1(9Z)/18:2(9Z,12Z)) (MNXM1093859) + CoA (MNXM727276) = a 1-acyl-sn-glycero-3-phosphoethanolamine (n-C16:1) (MNXM6601) + (9Z,12Z)-octadecadienoyl-CoA (MNXM735506)
Not balanced or not checked.
Compounds:
- Phosphatidylethanolamine(16:1(9Z)/18:2(9Z,12Z)) (MNXM1093859; biggM:pe1619Z182n6)
- CoA (MNXM727276; chebi:57287), C21H32N7O16P3S, charge -4, SMILES CC(C)(COP(=O)([O-])OP(=O)([O-])OC[C@H]1O[C@@H](N2C=NC3=C2N=CN=C3N)[C@H](O)[C@@H]1OP(=O)([O-])[O-])[C@@H](O)C(=O)NCCC(=O)NCCS
- a 1-acyl-sn-glycero-3-phosphoethanolamine (n-C16:1) (MNXM6601; metacycM:CPD0-2151), C21H42NO7P, charge 0, SMILES CCCCCCCCC=CCCCCCC(=O)OC[C@@H](O)COP(=O)([O-])OCC[NH3+]
- (9Z,12Z)-octadecadienoyl-CoA (MNXM735506; chebi:57383), C39H62N7O17P3S, charge -4, SMILES CCCCC/C=C\C/C=C\CCCCCCCC(=O)SCCNC(=O)CCNC(=O)[C@H](O)C(C)(C)COP(=O)([O-])OP(=O)([O-])OC[C@H]1O[C@@H](N2C=NC3=C2N=CN=C3N)[C@H](O)[C@@H]1OP(=O)([O-])[O-]

The same reaction in each source database:
- BiGG: Coenzyme A + Phosphatidylethanolamine(16:1(9Z)/18:2(9Z,12Z)) = Linoleic coenzyme A + 1-Acyl-sn-glycero-3-phosphoethanolamine (n-C16:1)

Names: 2-lysophosphatidylethanolamine O-acyl transferase (16:1(9Z)/18:2(9Z,12Z))

Source identifiers: BiGG LPEAT_HDE_LNA_sn2_c
MetaNetX MNXR159377
